Organism: Escherichia coli K-12 MG1655
EC: 1.17.4.1
General function: Involved in oxidation-reduction process
Specific function: Provides the precursors necessary for DNA synthesis. Catalyzes the biosynthesis of deoxyribonucleotides from the corresponding ribonucleotides. R1E contains the binding sites for both substrates and allosteric effectors and carries out the actual reduction of the ribonucleotide

Reactions
dADP + Thioredoxin disulfide + Water <=> Thioredoxin + ADP
dUDP + Thioredoxin disulfide + Water <=> Thioredoxin + Uridine 5'-diphosphate
dGDP + Thioredoxin disulfide + Water <=> Guanosine diphosphate + Thioredoxin
dCDP + Thioredoxin disulfide + Water <=> Thioredoxin + CDP
2'-Deoxyribonucleoside diphosphate + Thioredoxin disulfide + Water <=> Ribonucleoside diphosphate + Thioredoxin
Guanosine diphosphate + a reduced NrdH glutaredoxin-like protein => Water + an oxidized NrdH glutaredoxin-like protein + dGDP
Adenosine diphosphate + a reduced NrdH glutaredoxin-like protein + ADP => an oxidized NrdH glutaredoxin-like protein + Water + dADP
CDP + a reduced NrdH glutaredoxin-like protein => Water + dCDP + an oxidized NrdH glutaredoxin-like protein
glutaredoxin + Uridine 5'-diphosphate => dUDP + glutaredoxin + Water
Guanosine diphosphate + glutaredoxin => dGDP + glutaredoxin + Water
CDP + glutaredoxin => dCDP + glutaredoxin + Water
ADP + glutaredoxin => dADP + glutaredoxin + Water

Metabolites
ADP; CDP; dADP; dCDP; dGDP; dUDP; Guanosine diphosphate; Thioredoxin; Uridine 5'-diphosphate; Water

Gene Ontology
Component: macromolecular complex; protein complex; ribonucleoside-diphosphate reductase complex
Function: adenyl nucleotide binding; adenyl ribonucleotide binding; ATP binding; binding; catalytic activity; nucleoside binding; oxidoreductase activity; oxidoreductase activity, acting on CH or CH2 groups; oxidoreductase activity, acting on CH or CH2 groups, disulfide as acceptor; protein binding; purine nucleoside binding; ribonucleoside-diphosphate reductase activity
Process: cellular macromolecule metabolic process; DNA metabolic process; DNA replication; macromolecule metabolic process; metabolic process; oxidation reduction

References
PMID 9278503, PMID 16738553, PMID 8820648, PMID 2158980, PMID 9205837

Protein: Ribonucleoside-diphosphate reductase 2 subunit alpha (nrdE, b2675, UniProt P39452); also called R1E protein, Ribonucleotide reductase 2